Organism: Saccharomyces cerevisiae S288C
Source: Saccharomyces Genome Database

Targets (19):
- SNR52 (snR52), ncRNA: chromatin immunoprecipitation-chip
- YNCP0016W (tT(UGU)P), tRNA-Thr: chromatin immunoprecipitation-chip
- FUN26 (YAL022C), nucleoside transmembrane transporter FUN26: chromatin immunoprecipitation-chip
- CYK3 (YDL117W), Cyk3p: chromatin immunoprecipitation-chip
- HEM25 (YDL119C), Hem25p: chromatin immunoprecipitation-chip
- GLC7 (YER133W), type 1 serine/threonine-protein phosphatase catalytic subunit GLC7: chromatin immunoprecipitation-chip
- ATG32 (YIL146C), mitophagy protein ATG32: chromatin immunoprecipitation-chip
- HIR3 (YJR140C), Hir3p: chromatin immunoprecipitation-chip
- IPA1 (YJR141W), putative polyadenylation protein: chromatin immunoprecipitation-chip
- PUT3 (YKL015W), Put3p: chromatin immunoprecipitation-chip
- ATP7 (YKL016C), F1F0 ATP synthase subunit d: chromatin immunoprecipitation-chip
- NCW2 (YLR194C), Ncw2p: microarray RNA expression level
- MIC27 (YNL100W), Mic27p: chromatin immunoprecipitation-chip
- VPS27 (YNR006W), ESCRT-0 subunit protein VPS27: chromatin immunoprecipitation-chip
- CMK2 (YOL016C), calmodulin-dependent protein kinase CMK2: microarray RNA expression level
- PXA1 (YPL147W), ATP-binding cassette long-chain fatty acid transporter PXA1: chromatin immunoprecipitation-chip
- PPT2 (YPL148C), holo-: chromatin immunoprecipitation-chip
- YPR108W-A: chromatin immunoprecipitation-chip
- GLD1 (YPR109W), Gld1p: chromatin immunoprecipitation-chip

Regulator: ADR1
Regulator gene: YDR216W, DNA-binding transcription factor ADR1
